Curated chemical-gene interactions, Comparative Toxicogenomics Database (part 1 of 2)
Organism: Homo sapiens

The compound results in decreased expression of mRNA:
- ADAM19, AKAP12, ANO1, ANPEP, ARL4C, CCL20, CXCL1, CXCL8, CYB5R2, DCBLD2, DNMBP, DOCK4, DUSP4, DUSP6, EMP1, ESM1, ETV1, ETV4, ETV5, FMNL2, FOXG1, GLRX, GYPC, HAS2, HDAC9, HSD17B2, HTR7, IL1B, IL1RAPL1, ITGA2, ITGBL1, KIAA1549L, KIF24, KIT, LPXN, MGLL, MMD, MMP1, NAV3, NRCAM, NRP1, NTM, PEG3, PLAU, PLAUR, PRDM1, PRRX1, PTX3, RELN, SEMA3A, SIGLEC15, SLC6A15, SLIT2, SOX9, SPRY2, ST3GAL6, STC1, STX1A, TBX3, TFPI, TGM2, TLR4, TMEM156, TNFSF15, TRIB2, VEGFC (PMID 25119042)
- ERCC1 (PMID 21996734)
- NR0B2 (PMID 24819614)

The compound results in increased expression of protein:
- BAK1, MCL1 (PMID 27634878)
- BCL2L11 (PMID 24576621)
- FOXO3 (PMID 32268164)

The compound results in increased expression of mRNA:
- CYP3A4, CYP3A5, CYP3A7 (PMID 24819614)
- ERCC4 (PMID 21996734)

The compound results in decreased expression of protein:
- FOSL1 (PMID 25798061)
- MCL1 (PMID 24576621)
- MYC (PMID 26284497)

The compound results in decreased phosphorylation of protein:
- MAPK1, MAPK3 (PMID 22415236)
- RPS6 (PMID 24011934)

The compound results in increased phosphorylation of protein:
- AKT1 (PMID 27634878)

The compound results in decreased activity of protein:
- HSF1 (PMID 34170685)

The compound results in increased cleavage of protein:
- PARP1 (PMID 27634878)

Interactions in context:
- [(+)-JQ1 compound co-treated with the compound] results in decreased expression of ADAM19 mRNA (PMID 25119042)
- [(+)-JQ1 compound co-treated with the compound] results in decreased expression of ADAMTS6 mRNA (PMID 25119042)
- [the compound co-treated with MK 2206] results in increased phosphorylation of AKT1 protein (PMID 27634878)
- [the compound co-treated with silmitasertib] results in decreased phosphorylation of AKT1 protein (PMID 25798061)
- the compound promotes the reaction [dactolisib results in decreased phosphorylation of AKT1 protein] (PMID 22415236)
- romidepsin inhibits the reaction [[the compound co-treated with MK 2206] results in increased phosphorylation of AKT1 protein] (PMID 27634878)
- [(+)-JQ1 compound co-treated with the compound] results in decreased expression of ANK3 mRNA (PMID 25119042)
- [(+)-JQ1 compound co-treated with the compound] results in decreased expression of ANO1 mRNA (PMID 25119042)
- [(+)-JQ1 compound co-treated with the compound] results in decreased expression of ARHGAP24 mRNA (PMID 25119042)
- [the compound co-treated with MK 2206] results in increased expression of BAK1 protein (PMID 27634878)
- [romidepsin co-treated with the compound co-treated with MK 2206] results in increased expression of BAK1 protein (PMID 27634878)
- [romidepsin co-treated with the compound] results in increased expression of BAK1 protein (PMID 27634878)
- KRAS protein affects the reaction [the compound results in increased expression of BCL2L11 protein] (PMID 24576621)
- KRAS protein affects the reaction [NVP-BKM120 promotes the reaction [the compound results in increased expression of BCL2L11 protein]] (PMID 24576621)
- [the compound co-treated with MK 2206] results in increased expression of BCL2L11 protein (PMID 27634878)
- NVP-BKM120 promotes the reaction [the compound results in increased expression of BCL2L11 protein] (PMID 24576621)
- [romidepsin co-treated with the compound co-treated with MK 2206] results in increased expression of BCL2L11 protein (PMID 27634878)
- [romidepsin co-treated with the compound] results in increased expression of BCL2L11 protein (PMID 27634878)
- [(+)-JQ1 compound co-treated with the compound] results in decreased expression of BIRC3 mRNA (PMID 25119042)
- [the compound co-treated with (+)-JQ1 compound] results in decreased expression of CCL20 mRNA (PMID 25119042)
- [the compound co-treated with (+)-JQ1 compound] results in decreased expression of CXCL1 mRNA (PMID 25119042)
- [the compound co-treated with (+)-JQ1 compound] results in decreased expression of CXCL8 mRNA (PMID 25119042)
- [(+)-JQ1 compound co-treated with the compound] results in decreased expression of CYB5R2 mRNA (PMID 25119042)
- [the compound co-treated with (+)-JQ1 compound] results in decreased expression of DNMBP mRNA (PMID 25119042)
- [the compound co-treated with (+)-JQ1 compound] results in decreased expression of DOCK4 mRNA (PMID 25119042)
- [the compound co-treated with (+)-JQ1 compound] results in decreased expression of DUSP4 mRNA (PMID 25119042)
- [the compound co-treated with (+)-JQ1 compound] results in decreased expression of DUSP6 mRNA (PMID 25119042)
- [the compound co-treated with (+)-JQ1 compound] results in decreased expression of EFNA5 mRNA (PMID 25119042)
- [Ku 0063794 co-treated with the compound] results in decreased phosphorylation of EIF4EBP1 protein (PMID 22415236)
- the compound promotes the reaction [dactolisib results in decreased phosphorylation of EIF4EBP1 protein] (PMID 22415236)
- [the compound co-treated with (+)-JQ1 compound] results in decreased expression of EMP1 mRNA (PMID 25119042)
- the compound inhibits the reaction [Cisplatin results in increased expression of ERCC1 mRNA] (PMID 21996734)
- the compound inhibits the reaction [Cisplatin results in increased expression of ERCC1 protein] (PMID 21996734)
- [the compound co-treated with (+)-JQ1 compound] results in decreased expression of ESM1 mRNA (PMID 25119042)
- [the compound co-treated with (+)-JQ1 compound] results in decreased expression of ETS1 mRNA (PMID 25119042)
- [the compound co-treated with (+)-JQ1 compound] results in decreased expression of ETV1 mRNA (PMID 25119042)
- [the compound co-treated with (+)-JQ1 compound] results in decreased expression of ETV4 mRNA (PMID 25119042)
- [the compound co-treated with (+)-JQ1 compound] results in decreased expression of ETV5 mRNA (PMID 25119042)
- the compound inhibits the reaction [Protein Kinase Inhibitors inhibits the reaction [FASN protein results in increased expression of UCP1 protein]] (PMID 26670611)
- [the compound co-treated with silmitasertib] results in decreased expression of FOSL1 protein (PMID 25798061)
- [the compound co-treated with (+)-JQ1 compound] results in decreased expression of FOXG1 mRNA (PMID 25119042)
- the compound inhibits the reaction [Luteolin results in increased phosphorylation of FOXO3 protein] (PMID 32268164)
- the compound promotes the reaction [Luteolin results in increased expression of FOXO3 protein] (PMID 32268164)
- [the compound co-treated with (+)-JQ1 compound] results in decreased expression of GLRX mRNA (PMID 25119042)
- [the compound co-treated with (+)-JQ1 compound] results in decreased expression of GYPC mRNA (PMID 25119042)
- [(+)-JQ1 compound co-treated with the compound] results in decreased expression of HAS2 mRNA (PMID 25119042)
- [(+)-JQ1 compound co-treated with the compound] results in decreased expression of HDAC9 mRNA (PMID 25119042)
- [(+)-JQ1 compound co-treated with the compound] results in decreased expression of HSD17B2 mRNA (PMID 25119042)
- [the compound co-treated with (+)-JQ1 compound] results in decreased expression of HTR7 mRNA (PMID 25119042)
- the compound inhibits the reaction [[IL15 protein co-treated with IL18 protein] results in increased secretion of IFNG protein] (PMID 27563819)
- the compound inhibits the reaction [IL15 protein results in increased secretion of IFNG protein] (PMID 27563819)
- the compound inhibits the reaction [IL2 protein results in increased secretion of IFNG protein] (PMID 27563819)
- [(+)-JQ1 compound co-treated with the compound] results in decreased expression of IGFBP3 mRNA (PMID 25119042)
- the compound inhibits the reaction [IL15 protein results in increased expression of KLRK1 protein] (PMID 27563819)
- the compound inhibits the reaction [IL15 protein results in increased expression of NCR3 protein] (PMID 27563819)
- [(+)-JQ1 compound co-treated with the compound] results in decreased expression of IL1B mRNA (PMID 25119042)
- [the compound co-treated with (+)-JQ1 compound] results in decreased expression of IL1RAPL1 mRNA (PMID 25119042)
- the compound inhibits the reaction [IL2 protein results in increased expression of KLRK1 protein] (PMID 27563819)
- the compound inhibits the reaction [IL2 protein results in increased expression of NCR3 protein] (PMID 27563819)
- [(+)-JQ1 compound co-treated with the compound] results in decreased expression of INHBA mRNA (PMID 25119042)
- [the compound co-treated with (+)-JQ1 compound] results in decreased expression of ITGA2 mRNA (PMID 25119042)
- [(+)-JQ1 compound co-treated with the compound] results in decreased expression of ITGBL1 mRNA (PMID 25119042)
- [(+)-JQ1 compound co-treated with the compound] results in decreased expression of KIAA1549L mRNA (PMID 25119042)
- [the compound co-treated with (+)-JQ1 compound] results in decreased expression of KIF24 mRNA (PMID 25119042)
- [the compound co-treated with (+)-JQ1 compound] results in decreased expression of KIT mRNA (PMID 25119042)
- KRAS protein affects the reaction [the compound inhibits the reaction [NVP-BKM120 results in increased phosphorylation of MAPK1 protein]] (PMID 24576621)
- KRAS protein affects the reaction [the compound promotes the reaction [NVP-BKM120 results in decreased expression of MCL1 protein]] (PMID 24576621)
- KRAS protein affects the reaction [the compound results in decreased expression of MCL1 protein] (PMID 24576621)
- KRAS protein affects the reaction [the compound results in decreased phosphorylation of MAPK1 protein] (PMID 24576621)
- KRAS protein affects the reaction [the compound results in decreased phosphorylation of MAPK3 protein] (PMID 24576621)
- KRAS protein affects the reaction [NVP-BKM120 inhibits the reaction [the compound results in increased phosphorylation of MAPK1 protein]] (PMID 24576621)
- KRAS protein affects the reaction [NVP-BKM120 promotes the reaction [the compound results in decreased expression of MCL1 protein]] (PMID 24576621)
- KRAS protein affects the susceptibility to [the compound co-treated with NVP-BKM120] (PMID 24576621)
- KRAS protein affects the susceptibility to [[the compound co-treated with NVP-BKM120] results in increased cleavage of PARP1 protein] (PMID 24576621)
- [the compound co-treated with (+)-JQ1 compound] results in decreased expression of LPL mRNA (PMID 25119042)
- [(+)-JQ1 compound co-treated with the compound] results in decreased expression of LPXN mRNA (PMID 25119042)
- the compound inhibits the reaction [Luteolin results in increased expression of and results in increased lipidation of MAP1LC3B protein] (PMID 32268164)
- 2-(1H-indazol-4-yl)-6-(4-methanesulfonylpiperazin-1-ylmethyl)-4-morpholin-4-ylthieno(3,2-d)pyrimidine promotes the reaction [the compound results in decreased phosphorylation of MAPK1 protein] (PMID 22415236)
- dactolisib promotes the reaction [the compound results in decreased phosphorylation of MAPK1 protein] (PMID 22415236)
- [the compound co-treated with silmitasertib] results in decreased phosphorylation of MAPK1 protein (PMID 25798061)
- the compound inhibits the reaction [Cisplatin results in increased phosphorylation of and results in increased activity of MAPK1 protein] (PMID 21996734)
- the compound inhibits the reaction [Luteolin results in increased phosphorylation of MAPK1 protein] (PMID 32268164)
- the compound inhibits the reaction [NVP-BKM120 results in increased phosphorylation of MAPK1 protein] (PMID 24576621)
- the compound promotes the reaction [Axitinib results in decreased phosphorylation of MAPK1 protein] (PMID 27560553)
- the compound promotes the reaction [pazopanib results in decreased phosphorylation of MAPK1 protein] (PMID 27560553)
- the compound promotes the reaction [Sunitinib results in decreased phosphorylation of MAPK1 protein] (PMID 27560553)
- [MK 2206 co-treated with the compound] results in decreased phosphorylation of MAPK1 protein (PMID 27634878)
- 2-(1H-indazol-4-yl)-6-(4-methanesulfonylpiperazin-1-ylmethyl)-4-morpholin-4-ylthieno(3,2-d)pyrimidine promotes the reaction [the compound results in decreased phosphorylation of MAPK3 protein] (PMID 22415236)
- dactolisib promotes the reaction [the compound results in decreased phosphorylation of MAPK3 protein] (PMID 22415236)
- [the compound co-treated with silmitasertib] results in decreased phosphorylation of MAPK3 protein (PMID 25798061)
- the compound inhibits the reaction [Cisplatin results in increased phosphorylation of and results in increased activity of MAPK3 protein] (PMID 21996734)
- the compound inhibits the reaction [Luteolin results in increased phosphorylation of MAPK3 protein] (PMID 32268164)
- the compound inhibits the reaction [NVP-BKM120 results in increased phosphorylation of MAPK3 protein] (PMID 24576621)
- the compound promotes the reaction [Axitinib results in decreased phosphorylation of MAPK3 protein] (PMID 27560553)
- the compound promotes the reaction [pazopanib results in decreased phosphorylation of MAPK3 protein] (PMID 27560553)
- the compound promotes the reaction [Sunitinib results in decreased phosphorylation of MAPK3 protein] (PMID 27560553)
- [MK 2206 co-treated with the compound] results in decreased phosphorylation of MAPK3 protein (PMID 27634878)
- [the compound co-treated with MK 2206] results in increased expression of MCL1 protein (PMID 27634878)
- the compound promotes the reaction [NVP-BKM120 results in decreased expression of MCL1 protein] (PMID 24576621)
- NVP-BKM120 promotes the reaction [the compound results in decreased expression of MCL1 protein] (PMID 24576621)
- [romidepsin co-treated with the compound co-treated with MK 2206] results in increased expression of MCL1 protein (PMID 27634878)
- [romidepsin co-treated with the compound] results in increased expression of MCL1 protein (PMID 27634878)
- [(+)-JQ1 compound co-treated with the compound] results in decreased expression of MGLL mRNA (PMID 25119042)
- [the compound co-treated with (+)-JQ1 compound] results in decreased expression of MMD mRNA (PMID 25119042)
- [the compound co-treated with (+)-JQ1 compound] results in decreased expression of MMP1 mRNA (PMID 25119042)
- [the compound co-treated with (+)-JQ1 compound] results in decreased expression of MMP10 mRNA (PMID 25119042)
- (+)-JQ1 compound promotes the reaction [the compound results in decreased expression of MYC protein] (PMID 26284497)
- the compound promotes the reaction [(+)-JQ1 compound results in decreased expression of MYC protein] (PMID 26284497)
- [(+)-JQ1 compound co-treated with the compound] results in decreased expression of NAV3 mRNA (PMID 25119042)
- NF1 protein inhibits the reaction [SUZ12 gene mutant form results in increased susceptibility to [(+)-JQ1 compound co-treated with the compound]] (PMID 25119042)
- [the compound co-treated with (+)-JQ1 compound] results in decreased expression of NME5 mRNA (PMID 25119042)
- [the compound co-treated with (+)-JQ1 compound] results in decreased expression of NRP1 mRNA (PMID 25119042)
- [(+)-JQ1 compound co-treated with the compound] results in decreased expression of NTM mRNA (PMID 25119042)
- [the compound co-treated with MK 2206] results in increased cleavage of PARP1 protein (PMID 27634878)
- [the compound co-treated with NVP-BKM120] results in increased cleavage of PARP1 protein (PMID 24576621)
- the compound promotes the reaction [Luteolin results in increased cleavage of PARP1 protein] (PMID 32268164)
- romidepsin promotes the reaction [[the compound co-treated with MK 2206] results in increased cleavage of PARP1 protein] (PMID 27634878)
- romidepsin promotes the reaction [the compound results in increased cleavage of PARP1 protein] (PMID 27634878)
- [(+)-JQ1 compound co-treated with the compound] results in decreased expression of PDCD1LG2 mRNA (PMID 25119042)
- [the compound co-treated with (+)-JQ1 compound] results in decreased expression of PLAU mRNA (PMID 25119042)
- [the compound co-treated with (+)-JQ1 compound] results in decreased expression of PLAUR mRNA (PMID 25119042)
- [(+)-JQ1 compound co-treated with the compound] results in decreased expression of PRDM1 mRNA (PMID 25119042)
- [(+)-JQ1 compound co-treated with the compound] results in decreased expression of PRRX1 mRNA (PMID 25119042)
- [the compound co-treated with (+)-JQ1 compound] results in decreased expression of PTX3 mRNA (PMID 25119042)
- RAC1 protein alternative form affects the susceptibility to the compound (PMID 23033341)
- [the compound co-treated with (+)-JQ1 compound] results in decreased expression of RELN mRNA (PMID 25119042)
- 2-amino-8-(4-(2-hydroxyethoxy)cyclohexyl)-6-(6-methoxypyridin-3-yl)-4-methylpyrido(2,3-d)pyrimidin-7(8H)-one promotes the reaction [the compound results in decreased phosphorylation of RPS6 protein] (PMID 24011934)

Compound: mirdametinib (MeSH C506614)
